mono(glucosyluronic acid)bilirubin(2-) (Homo sapiens): relations recorded in Recon X
The pairs below are inferred automatically from reactions and complexes. Any citations are for those, not for the pair itself.

mono(glucosyluronic acid)bilirubin(2-) is produced from UDP-alpha-D-glucuronate(3-) [PMID 7945246]; bilirubin(2-) [PMID 7945246].
mono(glucosyluronic acid)bilirubin(2-) is used to produce UDP(3-) [PMID 6806320]; UDP-alpha-D-glucuronate(3-) [PMID 7945246]; bilirubin(2-) [PMID 7945246]; bis(beta-glucosyluronate)bilirubin [PMID 6806320].
mono(glucosyluronic acid)bilirubin(2-) reacts with UDP(3-) [PMID 7945246]; UDP-alpha-D-glucuronate(3-) [PMID 6806320].